Organism: Xanthomonas campestris pv. campestris (strain B100)

Sub-pathway: L-cysteine from L-serine
Step 1 of 2: Serine O-succinyltransferase, gene metX (xcc-b100_1952), UniProt B0RS70, EC 2.3.1.-
  succinyl-CoA + L-serine = O-succinyl-L-serine + CoA [RHEA:52820]
  Location: Cytoplasm
  Evidence for the pathway: by sequence model

Pathway: L-cysteine biosynthesis (amino-acid biosynthesis) in Xanthomonas campestris pv. campestris (strain B100).
